L-valine biosynthesis in Shewanella piezotolerans (strain WP3 / JCM 13877)

Class: Amino-acid biosynthesis

Sub-pathway: L-valine from pyruvate
Step 3 of 4: Dihydroxy-acid dehydratase, gene ilvD (swp_0362), UniProt B8CHS0, EC 4.2.1.9
  (2R)-2,3-dihydroxy-3-methylbutanoate => 3-methyl-2-oxobutanoate + H2O [RHEA:24809]
  (2R,3R)-2,3-dihydroxy-3-methylpentanoate => (S)-3-methyl-2-oxopentanoate + H2O [RHEA:27694]
  Cofactors: [2Fe-2S] cluster, Mg(2+)
  Evidence for the pathway: by sequence model
